# PDE7A-TMOD1 complex

Organism: Homo sapiens
Source: CORUM
Cell line: HCT116 cells
Purification: far western blotting; mass spectrometry studies of complexes; flag tag
Reference: PMID 33961781

Comment PDE7A is expressed in human B-lymphocytes and is up-regulated by elevation of intracellular cAMP (PMID: 11812656). It was found to interact with Tropomodulin-1 (TMOD1) (PMID: 33961781). TMOD1 is a key regulator of actin dynamics, which caps the pointed end of actin filaments. It has been reported to be involved in several cellular processes, including neurite outgrowth, spine formation and cell migration. Increasing evidence demonstrates that TMOD1 is implicated in several aspects of cancer development (PMID: 32218869).

Subunits (2):
- PDE7A (phosphodiesterase 7A): High affinity 3',5'-cyclic-AMP phosphodiesterase 7A
- TMOD1 (tropomodulin 1): Tropomodulin-1

Functions: 3',5'-cyclic-AMP phosphodiesterase activity; actin cap
Disease: Recessive TMOD1 mutation causes childhood cardiomyopathy (PMID: 38168645).
Drugs: Dipyridamole has a non-selective inhibitory effect on PDE7 activity (PMID: 36268188).
